Regulated entity: MBD3/NuRD complex
Type: complex
Organism: Homo sapiens
Identifier: SIGNOR-C338
Members: MTA2, MBD3, RBBP4, CHD3, MTA1, HDAC1, CHD4, RBBP7, GATAD2A, GATAD2B, HDAC2, MTA3

Curated causal relations that act on it:
- ZNF774 (Zinc finger protein 774) up-regulates the activity of MBD3/NuRD complex (complex) by binding.
  Evidence (PMID 31659254; Homo sapiens, hepatoma cell line): Here we report that ZNF774, a novel zinc-finger protein, inhibits the proliferation and invasion of HCC cells. Molecular characterization of this protein indicated that ZNF774 acts as a transcription repressor, and interrogation of ZNF774 interactome by affinity purification-coupled mass spectrometry revealed that ZNF774 is physically associated with the Mi-2/nucleosome remodeling and deacetylase (NuRD) complex in cells. We demonstrated that ZNF774 recruits the NuRD complex to the NOTCH2 promoter and represses NOTCH2 transcription.
- CHD3 (ATP-dependent chromatin remodeler CHD3) is a component of MBD3/NuRD complex (complex).
  Evidence (PMID 27098840; Homo sapiens): The NuRD complex is a multi-protein transcriptional corepressor that couples histone deacetylase and ATP-dependent chromatin remodelling activities.In humans, an assembly of proteins called the NuRD complex makes chromatin more compact by removing acetyl groups from nucleosomes. This complex is important for early development and for the stability and repair of our genes. Three proteins make up its core: HDAC1, which removes the acetyl group from the nucleosome; MTA1, which acts as a scaffold to hold the complex together; and RBBP4, which enables the complex to interact with nucleosomes. MBD2 and MBD3 are members of the methyl cytosine-guanosine (CpG)-binding domain (MBD) family of proteins42; 43. Of the five MBD members, only MBD2 and MBD3 associate with NuRD and are required for the complex formation and gene repression.
- CHD4 (ATP-dependent chromatin remodeler CHD4) is a component of MBD3/NuRD complex (complex).
  Evidence (PMID 27098840; Homo sapiens): The NuRD complex is a multi-protein transcriptional corepressor that couples histone deacetylase and ATP-dependent chromatin remodelling activities.In humans, an assembly of proteins called the NuRD complex makes chromatin more compact by removing acetyl groups from nucleosomes. This complex is important for early development and for the stability and repair of our genes. Three proteins make up its core: HDAC1, which removes the acetyl group from the nucleosome; MTA1, which acts as a scaffold to hold the complex together; and RBBP4, which enables the complex to interact with nucleosomes. MBD2 and MBD3 are members of the methyl cytosine-guanosine (CpG)-binding domain (MBD) family of proteins42; 43. Of the five MBD members, only MBD2 and MBD3 associate with NuRD and are required for the complex formation and gene repression.
- GATAD2A (Transcriptional repressor p66-alpha) is a component of MBD3/NuRD complex (complex).
  Evidence (PMID 27098840; Homo sapiens): The NuRD complex is a multi-protein transcriptional corepressor that couples histone deacetylase and ATP-dependent chromatin remodelling activities.In humans, an assembly of proteins called the NuRD complex makes chromatin more compact by removing acetyl groups from nucleosomes.
- GATAD2B (Transcriptional repressor p66-beta) is a component of MBD3/NuRD complex (complex).
  Evidence (PMID 27098840; Homo sapiens): The NuRD complex is a multi-protein transcriptional corepressor that couples histone deacetylase and ATP-dependent chromatin remodelling activities.In humans, an assembly of proteins called the NuRD complex makes chromatin more compact by removing acetyl groups from nucleosomes. This complex is important for early development and for the stability and repair of our genes. Three proteins make up its core: HDAC1, which removes the acetyl group from the nucleosome; MTA1, which acts as a scaffold to hold the complex together; and RBBP4, which enables the complex to interact with nucleosomes. MBD2 and MBD3 are members of the methyl cytosine-guanosine (CpG)-binding domain (MBD) family of proteins42; 43. Of the five MBD members, only MBD2 and MBD3 associate with NuRD and are required for the complex formation and gene repression.
- HDAC1 (Histone deacetylase 1) is a component of MBD3/NuRD complex (complex).
  Evidence (PMID 27098840; Homo sapiens): The NuRD complex is a multi-protein transcriptional corepressor that couples histone deacetylase and ATP-dependent chromatin remodelling activities.In humans, an assembly of proteins called the NuRD complex makes chromatin more compact by removing acetyl groups from nucleosomes. This complex is important for early development and for the stability and repair of our genes. Three proteins make up its core: HDAC1, which removes the acetyl group from the nucleosome; MTA1, which acts as a scaffold to hold the complex together; and RBBP4, which enables the complex to interact with nucleosomes. MBD2 and MBD3 are members of the methyl cytosine-guanosine (CpG)-binding domain (MBD) family of proteins42; 43. Of the five MBD members, only MBD2 and MBD3 associate with NuRD and are required for the complex formation and gene repression.
- HDAC2 (Histone deacetylase 2) is a component of MBD3/NuRD complex (complex).
  Evidence (PMID 27098840; Homo sapiens): The NuRD complex is a multi-protein transcriptional corepressor that couples histone deacetylase and ATP-dependent chromatin remodelling activities.In humans, an assembly of proteins called the NuRD complex makes chromatin more compact by removing acetyl groups from nucleosomes. This complex is important for early development and for the stability and repair of our genes. Three proteins make up its core: HDAC1, which removes the acetyl group from the nucleosome; MTA1, which acts as a scaffold to hold the complex together; and RBBP4, which enables the complex to interact with nucleosomes. MBD2 and MBD3 are members of the methyl cytosine-guanosine (CpG)-binding domain (MBD) family of proteins42; 43. Of the five MBD members, only MBD2 and MBD3 associate with NuRD and are required for the complex formation and gene repression.
- MBD3 (Methyl-CpG-binding domain protein 3) is a component of MBD3/NuRD complex (complex).
  Evidence (PMID 27098840; Homo sapiens): The NuRD complex is a multi-protein transcriptional corepressor that couples histone deacetylase and ATP-dependent chromatin remodelling activities.In humans, an assembly of proteins called the NuRD complex makes chromatin more compact by removing acetyl groups from nucleosomes. This complex is important for early development and for the stability and repair of our genes. Three proteins make up its core: HDAC1, which removes the acetyl group from the nucleosome; MTA1, which acts as a scaffold to hold the complex together; and RBBP4, which enables the complex to interact with nucleosomes. MBD2 and MBD3 are members of the methyl cytosine-guanosine (CpG)-binding domain (MBD) family of proteins42; 43. Of the five MBD members, only MBD2 and MBD3 associate with NuRD and are required for the complex formation and gene repression.
- MTA1 (Metastasis-associated protein MTA1) is a component of MBD3/NuRD complex (complex).
  Evidence (PMID 27098840; Homo sapiens): The NuRD complex is a multi-protein transcriptional corepressor that couples histone deacetylase and ATP-dependent chromatin remodelling activities.In humans, an assembly of proteins called the NuRD complex makes chromatin more compact by removing acetyl groups from nucleosomes. This complex is important for early development and for the stability and repair of our genes. Three proteins make up its core: HDAC1, which removes the acetyl group from the nucleosome; MTA1, which acts as a scaffold to hold the complex together; and RBBP4, which enables the complex to interact with nucleosomes. MBD2 and MBD3 are members of the methyl cytosine-guanosine (CpG)-binding domain (MBD) family of proteins42; 43. Of the five MBD members, only MBD2 and MBD3 associate with NuRD and are required for the complex formation and gene repression.
- MTA2 (Metastasis-associated protein MTA2) is a component of MBD3/NuRD complex (complex).
  Evidence (PMID 27098840; Homo sapiens): The NuRD complex is a multi-protein transcriptional corepressor that couples histone deacetylase and ATP-dependent chromatin remodelling activities.In humans, an assembly of proteins called the NuRD complex makes chromatin more compact by removing acetyl groups from nucleosomes. This complex is important for early development and for the stability and repair of our genes. Three proteins make up its core: HDAC1, which removes the acetyl group from the nucleosome; MTA1, which acts as a scaffold to hold the complex together; and RBBP4, which enables the complex to interact with nucleosomes. MBD2 and MBD3 are members of the methyl cytosine-guanosine (CpG)-binding domain (MBD) family of proteins42; 43. Of the five MBD members, only MBD2 and MBD3 associate with NuRD and are required for the complex formation and gene repression.
- MTA3 (Metastasis-associated protein MTA3) is a component of MBD3/NuRD complex (complex).
  Evidence (PMID 27098840; Homo sapiens): The NuRD complex is a multi-protein transcriptional corepressor that couples histone deacetylase and ATP-dependent chromatin remodelling activities.In humans, an assembly of proteins called the NuRD complex makes chromatin more compact by removing acetyl groups from nucleosomes. This complex is important for early development and for the stability and repair of our genes. Three proteins make up its core: HDAC1, which removes the acetyl group from the nucleosome; MTA1, which acts as a scaffold to hold the complex together; and RBBP4, which enables the complex to interact with nucleosomes. MBD2 and MBD3 are members of the methyl cytosine-guanosine (CpG)-binding domain (MBD) family of proteins42; 43. Of the five MBD members, only MBD2 and MBD3 associate with NuRD and are required for the complex formation and gene repression.
- RBBP4 (Histone-binding protein RBBP4) is a component of MBD3/NuRD complex (complex).
  Evidence (PMID 27098840; Homo sapiens): The NuRD complex is a multi-protein transcriptional corepressor that couples histone deacetylase and ATP-dependent chromatin remodelling activities.In humans, an assembly of proteins called the NuRD complex makes chromatin more compact by removing acetyl groups from nucleosomes. This complex is important for early development and for the stability and repair of our genes. Three proteins make up its core: HDAC1, which removes the acetyl group from the nucleosome; MTA1, which acts as a scaffold to hold the complex together; and RBBP4, which enables the complex to interact with nucleosomes. MBD2 and MBD3 are members of the methyl cytosine-guanosine (CpG)-binding domain (MBD) family of proteins42; 43. Of the five MBD members, only MBD2 and MBD3 associate with NuRD and are required for the complex formation and gene repression.
- RBBP7 (Histone-binding protein RBBP7) is a component of MBD3/NuRD complex (complex).
  Evidence (PMID 27098840; Homo sapiens): The NuRD complex is a multi-protein transcriptional corepressor that couples histone deacetylase and ATP-dependent chromatin remodelling activities.In humans, an assembly of proteins called the NuRD complex makes chromatin more compact by removing acetyl groups from nucleosomes. This complex is important for early development and for the stability and repair of our genes. Three proteins make up its core: HDAC1, which removes the acetyl group from the nucleosome; MTA1, which acts as a scaffold to hold the complex together; and RBBP4, which enables the complex to interact with nucleosomes. MBD2 and MBD3 are members of the methyl cytosine-guanosine (CpG)-binding domain (MBD) family of proteins42; 43. Of the five MBD members, only MBD2 and MBD3 associate with NuRD and are required for the complex formation and gene repression.